DUS2
Organism: Homo sapiens
Identifier: Q9NX74
Protein name: tRNA-dihydrouridine(20) synthase [NAD(P)+]-like

Regulation collected from pathway and interaction resources:
1. FOXP3 (Forkhead box protein P3) regulates transcription of DUS2 [HTRIdb; PMID 20554955]

Intercellular roles and location: intracellular